Or8c10 (MGI:MGI:3030084)
Organism: Mus musculus
Type: Gene Ontology causal activity model

Annotated activities:
- Or8c10 acts causally upstream of or within G protein-coupled receptor signaling pathway [sequence alignment: PMID 14611657]
- Or8c10 acts causally upstream of or within sensory perception of smell [sequence alignment: PMID 14611657]
- Or8c10 has olfactory receptor activity [sequence alignment: PMID 14611657]
Other statements:
- Or8c10 (located in membrane) [sequence alignment: PMID 14611657]